Text mining of the figure suggests these Homo sapiens genes: IRF7, IRF3, TLR2

Caption: Toll‐like receptors (TLRs) and their downstream signaling. Toll‐like receptors are membrane attached pattern recognition receptors (PRRs) that initiate pathways that produce IFN and proinflammatory cytokines. TLR 2 and TLR9 are activated by viral DNA, TLR3 by viral double stranded RNA, and TLR7/8 by single‐stranded RNA. Toll‐like receptor 2 is located on the outer membrane of the cell, while TLR 3, TLR7/8, and TLR9 are associated with an endosome membrane. After activation by viral nucleic acids, TLRs engage adapter proteins and activate them. The complexes of TLRs with activated adaptor proteins phosphorylate interferon regulatory factors 3 and/or 7 (IRF3 and/or IRF7). Phosphorylated IRF3 and IRF7 relocate from the cytoplasm to the nucleus, where they trigger type 1 IFN production. Through an alternative pathway, the TLR/adaptor protein complexes trigger proinflammatory cytokine production. Malfunction of TLR receptors or IRFs disrupts downstream pathways, making cancer cells vulnerable to oncolytic virus infection
Paper: Defects in interferon pathways as potential biomarkers of sensitivity to oncolytic viruses. Olga V. Matveeva, et al. Rev Med Virol. 2018 Nov;28(6):e2008. PMC6906582, Figure 1
Pathway figure: Toll‐like receptors (TLRs) and their downstream signaling
